MNXR184152: dipeptidyl-peptidase II

Reaction: Peptides-holder + H(+) + DIPEPTIDES = Dipeptidyl-Peptidase-II-Substrates + H2O
Mass and charge balanced.
Compounds:
- Peptides-holder (MNXM1091371; seedM:cpd36163), C2H3NO2*2, charge 0, SMILES [*][NH2+][C@@H]([*])C(=O)[O-]
- H(+) (MNXM1; mnx:PROTON), H, charge 1, SMILES [H+]
- DIPEPTIDES (MNXM511494; seedM:cpd26871), C4H6N2O3*2, charge 0, SMILES [*]C([NH3+])C(=O)NC([*])C(=O)[O-]
- Dipeptidyl-Peptidase-II-Substrates (MNXM1091427; seedM:cpd36690), C6H8N3O4*4, charge 1, SMILES [*]OC(=O)[C@H]([*])NC(=O)[C@H]([*])NC(=O)[C@H]([*])[NH3+]
- H2O (WATER; mnx:WATER), H2O, charge 0, SMILES [H]O[H]
EC numbers: 3.4.14.2 (dipeptidyl-peptidase II)

The same reaction in each source database:
- ModelSEED rxn41622: H2O + Dipeptidyl-Peptidase-II-Substrates = H+ + DIPEPTIDES + Peptides-holder
